Synthetic pathway from pyrene to THTP-C
A Novel Thiophene-Fused Polycyclic Aromatic with a Tetracene Core: Synthesis, Characterization, Optical and Electrochemical Properties. Zong-Fan Duan, et al. Molecules. 2011 Jun;16(6):4467-4481. PMC6264305, SF1
